CTGF: innate immunity interactions
Curated in InnateDB. Organism: Homo sapiens.

NME2 interacts with CTGF (physical association; CTGF dna). chromatin immunoprecipitation assay, epithelial cell of lung, lung adenocarcinoma cell line, PMID 25249619